Complex: LRP4-SOST complex
Species: Homo sapiens
Database: CORUM
Description: SOST (Sclerostin)-mediated inhibition of Wnt1/beta-catenin signaling is enhanced by LRP4.
Functions: negative regulation of canonical Wnt signaling pathway
Cell line: HEK293 cells
Purification: surface plasmon resonance; enzyme linked immunosorbent assay; tandem tag
Reference: PMID 21471202

Subunits (2):
- SOST (sclerostin): Sclerostin
- LRP4 (LDL receptor related protein 4): Low-density lipoprotein receptor-related protein 4
